Candidate Homo sapiens genes, from OCR of the figure and alias matching: ACE2, ICAM1, ADAM17, NOX5, NOX4, RHOA
Candidate Mus musculus genes, from OCR of the figure and alias matching: Ace2, Adam17, Nox4, Rhoa

Caption: Involvement of Ang-II, ACE2, and Ang-1–7 in atherogenic pathways. The Ang-II binding into AT1R can activate Nox5 through a calcium/calmodulin-dependent pathway. The activated Nox5 induces the formation of ROS and stimulates the RhoA/ROCK pathway, which in turn, activates MAPKs and induces the transactivation of several transcription factors such as NF-κB. The expression of several genes is regulated by NF-κB, for instance cytokines (TNF-α and IL-6), chemokines (MCP-1), adhesion molecules (P-selectin, ICAM-1 and VCAM-1), which are involved in Ang-II-induced migration of mononuclear leukocytes. In addition, Ang-II is cleaved by ACE2 and produces Ang-1–7, an important RAS counter-regulator. Ang-1–7 shows the potential to negatively regulate atherogenic pathways, inducing anti-inflammatory effect, weakening monocyte migration and decrease of vascular lipids accumulation. These actions attributed to Ang-1–7 are related to the reduction of oxidative stress and the synthesis of inflammatory cytokines due to inhibition of the Nox4 and NF-κB-mediated pathways. Furthermore, Ang-1–7 stimulates the PI3K/Akt pathway, leading to phosphorylation of eNOS and NO formation, which improves the endothelial function. Ang-1–7 is also capable of promoting endothelial activation of AT2R, which also stimulates the NO cascade. In VSMC, Ang-1–7 inhibits muscle cell migration and proliferation, in contrast to Ang-II which possess proliferative and hypertrophic effects.
Paper: Role of Renin-Angiotensin System Components in Atherosclerosis: Focus on Ang-II, ACE2, and Ang-1–7. Gabriela M. Silva, et al. Front Physiol. 2020;11:1067. PMC7494970, F2
Pathway figure: Involvement of Ang-II, ACE2, and Ang-1–7 in atherogenic pathways
